MNXR115650: fluoren-9-ol dehydrogenase

Reaction: NAD(P) + 9H-fluoren-9-ol = NAD(P)H + 9H-fluoren-9-one
Not balanced or not checked.
EC numbers: 1.1.1.256 (fluoren-9-ol dehydrogenase)

The same reaction in each source database:
- MetaCyc 9-FLUORENOL-DEHYDROGENASE-RXN: 9-fluorenol + NAD(P)+ => 9-fluorenone + NAD(P)H + H+
- ModelSEED rxn45333: 9-Fluorenol + NAD-P-OR-NOP = H+ + 9-Fluorenone + NADH-P-OR-NOP
